# nitrite reductase [NAD(P)H]
EC 1.7.1.4
Class: Oxidoreductases > Acting on other nitrogenous compounds as donors > With NAD+ or NADP+ as acceptor
Systematic name: ammonia:NAD(P)+ oxidoreductase
Also called: nitrite reductase (reduced nicotinamide adenine dinucleotide (phosphate)); assimilatory nitrite reductase (ambiguous); nitrite reductase [NAD(P)H2]; NAD(P)H2:nitrite oxidoreductase; nit-6 (gene name)

## Reaction
- NH3 + 3 NAD(P)+ + 2 H2O = nitrite + 3 NAD(P)H + 5 H+

## Reactions in KEGG
- Ammonia + 3 NAD+ + 2 H2O <=> Nitrite + 3 NADH + 3 H+ (R00787)
- Ammonia + 3 NADP+ + 2 H2O <=> Nitrite + 3 NADPH + 3 H+ (R00789)

## Substrates
- NH3; NAD+; NADP+; H2O

## Products
- nitrite; NADH; NADPH; H+

## Pathways
- Nitrogen metabolism (map00910)
- Metabolic pathways (map01100)
- Microbial metabolism in diverse environments (map01120)
- Nitrogen cycle (map01310)

## Comment
- An iron-sulfur flavoprotein (FAD) containing siroheme. The enzymes from the fungi Neurospora crassa [1], Emericella nidulans [2] and Candida nitratophila [4] can use either NADPH or NADH as electron donor. cf. EC 1.7.1.15, nitrite reductase (NADH).

## Orthologs
- nitrite reductase [NAD(P)H] small subunit (nasE, K26138)
- nitrite reductase [NAD(P)H] large subunit (nasD, nasB, K26139)
- nitrite reductase (NAD(P)H) (NIT-6, K17877)
- nitrite reductase [NAD(P)H] (nasB, K00361)

## History
- EC 1.7.1.4 created 1961 as EC 1.6.6.4, transferred 2002 to EC 1.7.1.4, modified 2013

## References
- NICHOLAS DJ et al. A nitrite reductase from Neurospora crassa. Biochim Biophys Acta 37:468-76 (1960) PMID:14426899
- Pateman JA et al. Genetic and biochemical studies of nitrate reduction in Aspergillus nidulans. Biochem J 104:103-11 (1967) PMID:4382427
- Rivas J et al. Characterization of the nitrate-reducing system of the yeast Torulopsis nitratophila. Plant Sci Lett 1:105-113 (1973)
- Lafferty MA and Garrett RH. Purification and properties of the Neurospora crassa assimilatory nitrite reductase. J Biol Chem 249:7555-67 (1974) PMID:4154942
- Vega JM and Garrett RH. Siroheme: a prosthetic group of the Neurospora crassa assimilatory nitrite reductase. J Biol Chem 250:7980-9 (1975) PMID:126995
- Greenbaum P et al. Preparation and some properties of homogeneous Neurospora crassa assimilatory NADPH-nitrite reductase. Biochim Biophys Acta 526:52-64 (1978) PMID:150863
- Prodouz KN and Garrett RH. Neurospora crassa NAD(P)H-nitrite reductase. Studies on its composition and structure. J Biol Chem 256:9711-7 (1981) PMID:6457037
- Exley GE et al. Molecular cloning, characterization, and nucleotide sequence of nit-6, the structural gene for nitrite reductase in Neurospora crassa. J Bacteriol 175:2379-92 (1993) PMID:8096840
- Colandene JD and Garrett RH. Functional dissection and site-directed mutagenesis of the structural gene for NAD(P)H-nitrite reductase in Neurospora crassa. J Biol Chem 271:24096-104 (1996) PMID:8798648
